MetaCyc pathway: chitin degradation III (Serratia)

7 reactions in ModelSEED biochemistry, ordered through shared intermediates.

1. rxn17919 | poly[1,4-(N-acetyl-beta-D-glucosaminide)] glycanohydrolase | CHITIN <=> Chitodextrins | EC 3.2.1.14
2. rxn41574 | unnamed reaction | H2O + Chitodextrins <=> 2 Chitobiose | EC 3.2.1.200, 3.2.1.201
3. rxn22768 | RXN-12309.c | H2O => Chitobiose | EC 3.2.1.-
4. rxn44069 | unnamed reaction | H2O + CHITIN <=> 2 Chitodextrins | EC 3.2.1.14
5. rxn46805 | unnamed reaction | O2 + CHITIN + Donor-H2 <=> H2O + Acceptor + Chitodextrins + Chitin-NAc-D-glucono-1-5-lactone | EC 1.14.99.53
6. rxn44818 | unnamed reaction | H2O + Chitin-NAc-D-glucono-1-5-lactone <=> H+ + Chitin-NAc-2-deoxy-2-amino-D-gluconate
7. rxn45004 | unnamed reaction | H2O + Chitin-NAc-2-deoxy-2-amino-D-gluconate <=> N-Acetyl-D-glucosaminate + Chitobiose

Classes: Chitin Degradation; Polysaccharide Degradation; Polymeric Compound Degradation; Carbohydrate Degradation; Degradation/Utilization/Assimilation